NAD(+) biosynthesis in Corynebacterium jeikeium (strain K411)

Class: Cofactor biosynthesis

Sub-pathway: deamido-NAD(+) from nicotinate D-ribonucleotide
Step 1 of 1: Probable nicotinate-nucleotide adenylyltransferase, gene nadD (jk0567), UniProt Q4JWT1, EC 2.7.7.18
  nicotinate beta-D-ribonucleotide + ATP + H(+) = deamido-NAD(+) + diphosphate [RHEA:22860]
  Function: Catalyzes the reversible adenylation of nicotinate mononucleotide (NaMN) to nicotinic acid adenine dinucleotide (NaAD).
  Evidence for the pathway: by sequence model
